An enzyme

Reaction:
- 4-O-beta-D-glucopyranosyl-D-gluconate + phosphate = alpha-D-glucose 1-phosphate + D-gluconate

Reactions in KEGG:
- Cellobionate + Orthophosphate <=> D-Glucose 1-phosphate + D-Gluconic acid (R10832)

Substrates:
- 4-O-beta-D-glucopyranosyl-D-gluconate; phosphate

Products:
- alpha-D-glucose 1-phosphate; D-gluconate

This enzyme is cellobionic acid phosphorylase.
EC 2.4.1.321
Class: Transferases > Glycosyltransferases > Hexosyltransferases
Systematic name: 4-O-beta-D-glucopyranosyl-D-gluconate:phosphate alpha-D-glucosyltransferase

Comment:
- The enzyme occurs in cellulolytic bacteria and fungi. It catalyses the reversible phosphorolysis of cellobionic acid. In the synthetic direction it produces 4-O-beta-D-glucopyranosyl-D-glucuronate from alpha-D-glucose 1-phosphate and D-glucuronate with low activity.

Orthologs:
- cellobionic acid phosphorylase (K18786)

History:
- EC 2.4.1.321 created 2014

References:
- Nihira T et al. Discovery of cellobionic acid phosphorylase in cellulolytic bacteria and fungi. FEBS Lett 587:3556-61 (2013) PMID:24055472
